A drug

[Properties]
* Formula: C4H10N2
* Exact mass: 86.0844
* Mol weight: 86.14

[Efficacy]
* Anthelmintic

[Targets]
* GABA-gated chloride channel

This drug is Piperazine (USP).
KEGG drug D00807
Also called: Vermizine (TN)

[Classification]
* Anatomical Therapeutic Chemical (ATC) classification > P ANTIPARASITIC PRODUCTS, INSECTICIDES AND REPELLENTS > P02 ANTHELMINTICS > P02C ANTINEMATODAL AGENTS > P02CB Piperazine and derivatives > P02CB01 Piperazine
* Risk category of Japanese OTC drugs > Second-class OTC drugs > Inorganic and organic chemicals > Piperazine
* Antimicrobials > Antiparasitics > Antinematodal agents > Piperazine and derivatives

[Comment]
* Piperazine derivative
* Same as: C07973
* ATC code: P02CB01
* Chemical structure group: DG01023

[Cross-references]
* CAS: 110-85-0
* PubChem: 7847872
* ChEBI: 28568
* PDB-CCD: PZE[PDBj]
* LigandBox: D00807
* J-GLOBAL: J1.981J
